# Grb2-Shc1-Sos1 complex
Organism: Mus musculus
Source: CORUM 5.0

Subunits:
- Grb2
- Shc1
- Sos1